Gene Silencing by RNA

Organism: Homo sapiens
Source: Reactome R-HSA-211000; GO: regulatory ncRNA-mediated gene silencing (GO:0031047)

Parent pathway: Gene expression (Transcription)
Child pathways:
- Small interfering RNA (siRNA) biogenesis
- MicroRNA (miRNA) biogenesis
- PIWI-interacting RNA (piRNA) biogenesis
- tRNA-derived small RNA (tsRNA or tRNA-related fragment, tRF) biogenesis
- Post-transcriptional silencing by small RNAs
- Transcriptional regulation by small RNAs

In this module, the biology of various types of regulatory non-coding RNAs are described. Biogenesis and functions of small interfering RNAs (siRNAs) and microRNAs (miRNAs) are annotated. Biogenesis of PIWI-interacting small RNAs (piRNAs) and tRNA-derived small RNAs (tsRNAs) are also annotated.
PMID: 19165215, 16510870, 19239886, 19412884, 25565029, 15741316, 17560368, 21755468

Participating genes (sub-pathways included) (104): AGO1, AGO2, AGO3, AGO4, ANG, ASZ1, BCDIN3D, DDX4, DGCR8, DICER1, DROSHA, ELAC2, FKBP6, H2AB1, H2AC14, H2AC18, H2AC20, H2AC4, H2AC6, H2AC7, H2AJ, H2AX, H2AZ2, H2BC1, H2BC11, H2BC12, H2BC12L, H2BC13, H2BC14, H2BC15, H2BC17, H2BC21, H2BC26, H2BC3, H2BC4, H2BC5, H2BC9, H3-3A, H3C1, H3C15, H4C1, HENMT1, HSP90AA1, IPO8, MAEL, MIR145, MIR23B, MOV10L1, MYBL1, PIWIL1, PIWIL2, PIWIL4, PLD6, POLR2A, POLR2B, POLR2C, POLR2D, POLR2E, POLR2F, POLR2G, POLR2H, POLR2I, POLR2J, POLR2K, POLR2L, PRKRA, RAN, TARBP2, TDRD1, TDRD12, TDRD6, TDRD9, TDRKH, TNRC6A, TNRC6B, TNRC6C, TRA-AGC1-1, TRA-CGC1-1, TRA-TGC1-1, TRD-GTC1-1, TRE-CTC1-1, TRE-TTC1-1, TRG-CCC1-1, TRG-GCC1-1, TRH-GTG1-1, TRI-TAT1-1, TRK-TTT1-1, TRK-TTT3-1, TRL-CAG1, TRL-TAG1-1, TRM-CAT1-1, TRP-AGG1-1, TRP-TGG1-1, TRQ-CTG1-1, TRR-ACG1-1, TRR-CCG1-1, TRS-CGA1-1, TRS-GCT1-1, TRV-AAC1-1, TRV-CAC1-1, TRV-TAC1-1, TSN, TSNAX, XPO5
Human immunodeficiency virus 1 genes: EMBL:AF033819